Relations of Homo sapiens MIR765 in Comparative Toxicogenomics Database, through Pathway Commons

MIR765 is affected by 17beta-estradiol [PMID 30328349]; Radon [PMID 23294299]; acrolein [PMID 24812010]; birabresib [PMID 30076183]; bisphenol A [PMID 28238728]; cadmium dichloride [PMID 20145152]; progesterone [PMID 22950660, 30328349]; toluene [PMID 28245982].